cecropin b (cpd30706) in ModelSEED biochemistry

formula C176H302N52O41S, charge 0, mass 3830.0

Formed in:
- cecropin b [inside] <=> cecropin b [outside] (rxn39174)